Biosynthesis of unsaturated fatty acids

ModelSEED model template for Gram-negative bacteria, version 7. Each reaction is followed by the functional roles that bring it into a model.

2 H+ + Malonyl-CoA + Palmitoyl-CoA => CoA + CO2 + 3-Oxostearoyl-CoA (rxn07572; conditional)
NADPH + H+ + 3-Oxostearoyl-CoA <=> NADP + 3-Hydroxystearoyl-CoA (rxn07573; gapfilling)
3-Hydroxystearoyl-CoA <=> H2O + (2E)-Octadecenoyl-CoA (rxn07574; conditional)
NADPH + (2E)-Octadecenoyl-CoA <=> NADP + strcoa (rxn07575; conditional)
H2O + strcoa => CoA + H+ + ocdca (rxn08444; conditional)
  requires: Acyl-CoA thioesterase II (EC 3.1.2.-)
(6Z,9Z,12Z,15Z,18Z,21Z)-3-Hydroxytetracosahexa-6,9,12,15,18,21- enoyl-CoA <=> H2O + (2E,6Z,9Z,12Z,15Z,18Z,21Z)-Tetracosahepta-2,6,9,12,15,18,21-enoyl- CoA (rxn07725; conditional)
FAD + H+ + (6Z,9Z,12Z,15Z,18Z,21Z)-Tetracosahexaenoyl-CoA <=> FADH2 + (2E,6Z,9Z,12Z,15Z,18Z,21Z)-Tetracosahepta-2,6,9,12,15,18,21-enoyl- CoA (rxn07724; conditional)
NAD + (6Z,9Z,12Z,15Z,18Z,21Z)-3-Hydroxytetracosahexa-6,9,12,15,18,21- enoyl-CoA <=> NADH + H+ + (6Z,9Z,12Z,15Z,18Z,21Z)-3-Oxotetracosahexa-6,9,12,15,18,21-enoyl-CoA (rxn07726; conditional)
Acetyl-CoA + (4Z,7Z,10Z,13Z,16Z,19Z)-Docosahexaenoyl-CoA => CoA + (6Z,9Z,12Z,15Z,18Z,21Z)-3-Oxotetracosahexa-6,9,12,15,18,21-enoyl-CoA (rxn07727; conditional)
(6Z,9Z,12Z,15Z,18Z)-3-Hydroxytetracosapenta-6,9,12,15,18-enoyl-CoA <=> H2O + (2E,6Z,9Z,12Z,15Z,18Z)-Tetracosahexa-2,6,9,12,15,18-enoyl-CoA (rxn07741; conditional)
FAD + H+ + (6Z,9Z,12Z,15Z,18Z)-Tetracosapentaenoyl-CoA <=> FADH2 + (2E,6Z,9Z,12Z,15Z,18Z)-Tetracosahexa-2,6,9,12,15,18-enoyl-CoA (rxn07740; conditional)
NAD + (6Z,9Z,12Z,15Z,18Z)-3-Hydroxytetracosapenta-6,9,12,15,18-enoyl-CoA <=> NADH + H+ + (6Z,9Z,12Z,15Z,18Z)-3-Oxotetracosapenta-6,9,12,15,18-enoyl-CoA (rxn07742; conditional)
Acetyl-CoA + (4Z,7Z,10Z,13Z,16Z)-Docosapentaenoyl-CoA => CoA + (6Z,9Z,12Z,15Z,18Z)-3-Oxotetracosapenta-6,9,12,15,18-enoyl-CoA (rxn07743; conditional)
H2O + Icosanoyl-CoA => CoA + 2 H+ + Arachidic acid (rxn11710; conditional)
H2O + Oleoyl-CoA => CoA + 2 H+ + Oleate (rxn11711; conditional)
H2O + Linoleoyl-CoA => CoA + 2 H+ + Linoleate (rxn11712; conditional)
H2O + alpha-Linolenoyl-CoA => CoA + 2 H+ + Linolenate (rxn11713; conditional)
H2O + (5Z,8Z,11Z,14Z,17Z)-Icosapentaenoyl-CoA => CoA + 2 H+ + Eicosapentaenoic acid (rxn11714; conditional)
H2O + (4Z,7Z,10Z,13Z,16Z,19Z)-Docosahexaenoyl-CoA => CoA + 2 H+ + Docosahexaenoic acid (rxn11715; conditional)
H2O + gamma-Linolenoyl-CoA => CoA + 2 H+ + Gamolenic acid (rxn11716; conditional)
H2O + 8,11,14-Icosatrienoyl-CoA => CoA + 2 H+ + 8,11,14-Icosatrienoate (rxn11717; conditional)
H2O + Arachidonyl-CoA => CoA + 2 H+ + Arachidonate (rxn11718; conditional)
H2O + Behenoyl-CoA => CoA + H+ + Docosanoate (rxn11719; conditional)
H2O + Lignoceroyl-CoA => CoA + 2 H+ + tetracosanoate (rxn11720; conditional)
H2O + Icosenoyl-CoA => CoA + 2 H+ + Icosenoic acid (rxn11721; conditional)
H2O + Docosenoyl-CoA => CoA + 2 H+ + Erucic acid (rxn11722; conditional)
H2O + Nervonoyl-CoA => CoA + 2 H+ + Nervonic acid (rxn11723; conditional)
H2O + (7Z,10Z,13Z,16Z,19Z)-Docosapentaenoyl-CoA => CoA + 2 H+ + Docosapentaenoic acid (rxn11724; conditional)
H2O + (11Z,14Z)-Icosadienoyl-CoA => CoA + 2 H+ + Icosadienoic acid (rxn11725; conditional)
H2O + (7Z,10Z,13Z,16Z)-Docosatetraenoyl-CoA => CoA + 2 H+ + Adrenic acid (rxn11726; conditional)
H2O + (11Z,14Z,17Z)-Icosatrienoyl-CoA => CoA + 2 H+ + ETA (rxn11727; conditional)
H2O + (13Z,16Z)-Docosadi-13,16-enoyl-CoA => CoA + 2 H+ + 13,16-Docosadienoic acid (rxn11801; conditional)